Data on one enzyme class from the literature (BRENDA) (part 2 of 5)
Reaction: (R,R)-butane-2,3-diol + NAD+ = (R)-acetoin + NADH + H+

Substrates and products (continued):
- butane-1,2-diol + NAD+ -> ? (low activity); Bacillus licheniformis [Ge 2016]
- butane-1,2-diol + NAD+ -> ? + NADH + H+; Pseudomonas aeruginosa [Liu 2018]
- butane-1,3-diol + NAD+ -> ? (14.7% activity compared to (2R,3R)-butane-2,3-diol); Rhodococcus erythropolis [Yu 2015]
- butane-1,4-diol + NAD+ -> ? (2.9% activity compared to (R,R)-butane-2,3-diol); Bacillus sp. (in: Bacteria) [Kang 2015]
- butanone + NADH + H+ -> ? (low activity); Bacillus licheniformis [Ge 2016]
- butanone + NADPH + H+ -> butan-2-ol + NADP+; Clostridium autoethanogenum [Koepke 2014]
- cyclohexanone + NADH -> ? (38% of the activity with acetoin); Pyrococcus furiosus [Machielsen 2006]
- diacetyl + 2 NADH + 2 H+ <=> (2R,3R)-butane-2,3-diol + 2 NAD+; Pseudomonas aeruginosa [Liu 2018]
- diacetyl + NADH + H+ -> (2S)-acetoin + NAD+; Corynebacterium glutamicum, Corynebacterium glutamicum ATCC 13032 [Rados 2016]
- diacetyl + NADH + H+ -> acetoin + NAD+ (88.2% activity compared to acetoin); Bacillus sp. (in: Bacteria), Bacillus sp. (in: Bacteria) BRC1 [Kang 2015]
- diacetyl + NADH + H+ -> acetoin + NAD+ (91% activity compared to (3R,3S)-acetoin in the reduction reaction, cf. EC 1.1.1.303); Paenibacillus polymyxa, Paenibacillus polymyxa ATCC 12321 [Yu 2011]
- diacetyl + NADH + H+ -> acetoin + NAD+ (diacetyl can be converted into 2,3-butanediol via acetoin by the enzyme); Serratia marcescens, Serratia marcescens H30 [Zhang 2014]
- diacetyl + NADH + H+ -> acetoin + NAD+ (low activity); Bacillus licheniformis, Bacillus licheniformis MW3 [Ge 2016]
- diacetyl + NADH + H+ <=> (3R)-acetoin + NAD+; Pseudomonas aeruginosa [Liu 2018]
- diacetyl + NADH + H+ <=> (3S)-acetoin + NAD+; Bacillus subtilis, Serratia marcescens, Bacillus subtilis 168, Serratia marcescens MG1 [Bai 2015]
- diacetyl + NADH + H+ <=> (R)-acetoin + NAD+ (69.3% activity compared to (R)-acetoin); Rhodococcus erythropolis, Rhodococcus erythropolis WZ010 [Yu 2015]
- diacetyl + NADH + H+ <=> acetoin + NAD+; Paenibacillus polymyxa [Höhn-Bentz 1978]
- diacetyl + NADH -> 2,3-butanediol + NAD+; Saccharomyces cerevisiae, Klebsiella aerogenes [Heidlas 1990, Carballo 1991]
- diacetyl + NADH <=> 2,3-butanediol + NAD+ (product: enzyme 1, only meso-2,3-butanediol is formed, enzyme 2 gives mixture of meso- and optical isomers); Lactococcus lactis [Crow 1990]
- dihydroxyacetone + NADH -> ? (36% of the activity with acetoin); Pyrococcus furiosus [Machielsen 2006]
- dihydroxyacetone phosphate + NADH -> ? (82% of the activity with acetoin); Pyrococcus furiosus [Machielsen 2006]
- ethyl 4-chloro-3-hydroxybutyrate + NAD+ -> ? (12.2% activity compared to (2R,3R)-butane-2,3-diol); Rhodococcus erythropolis [Yu 2015]
- ethyl pyruvate + NADH -> ?; Klebsiella aerogenes [Carballo 1991]
- formaldehyde + NADH + H+ -> ? + NAD+; Saccharomyces cerevisiae [Kuang 2020]
- formaldehyde + NADPH + H+ -> ? + NADP+; Saccharomyces cerevisiae [Kuang 2020]
- furfural + NADH + H+ -> (furan-2-yl)methanol + NAD+; Saccharomyces cerevisiae, Saccharomyces cerevisiae YBA_08 [Kuang 2020]
- furfural + NADPH + H+ -> (furan-2-yl)methanol + NADP+; Saccharomyces cerevisiae [Kuang 2020]
- glycerol + NAD+ -> ?; Klebsiella pneumoniae, Klebsiella pneumoniae ATCC 25955 [Wang 2014]
- glycerol + NAD+ -> ? (16.3% activity compared to (2R,3R)-butane-2,3-diol); Rhodococcus erythropolis, Rhodococcus erythropolis WZ010 [Yu 2015]
- glycerol + NAD+ <=> ? + NADH + H+; Paenibacillus polymyxa [Yu 2011]
- glycolaldehyde + NADH + H+ -> ? + NAD+; Saccharomyces cerevisiae [Kuang 2020]
- hexaldehyde + NADH + H+ -> ? + NAD+; Saccharomyces cerevisiae [Kuang 2020]
- hexane-2,5-dione + NADH + H+ -> ? (low activity); Bacillus licheniformis [Ge 2016]
- hydroxyacetone + NADH -> 1,2-propanediol; Saccharomyces cerevisiae [Heidlas 1990]
- isobutanol + NAD+ -> ? (0.4% activity compared to (R,R)-butane-2,3-diol); Bacillus sp. (in: Bacteria) [Kang 2015]
- isopropanol + NAD+ <=> ? (low activity); Serratia marcescens, Serratia marcescens H30 [Zhang 2014]
- meso-2,3-butanediol + NAD+ -> D-(-)-acetoin + NADH; Pseudomonas sp., Bacillus sp. (in: Bacteria), Micrococcus sp., Enterobacter sp., Brevibacillus sp. [Sadaharu 1983]
- meso-2,3-butanediol + NAD+ <=> ?; Paenibacillus polymyxa [Höhn-Bentz 1978]
- meso-2,3-butanediol + NAD+ <=> D-(-)-acetoin + NADH (product: (3S)-acetoin); Saccharomyces cerevisiae [Gonzalez 2000]
- meso-butane-2,3-diol + NAD+ -> (3S)-acetoin + NADH + H+; Klebsiella pneumoniae, Klebsiella pneumoniae ATCC 25955 [Wang 2014]
- meso-butane-2,3-diol + NAD+ -> (R)-acetoin + NADH + H+; Haloarcula marismortui [Kochius 2014]
- meso-butane-2,3-diol + NAD+ -> acetoin + NADH + H+ (93.6% activity compared to (R,R)-butane-2,3-diol); Bacillus sp. (in: Bacteria), Bacillus sp. (in: Bacteria) BRC1 [Kang 2015]
- meso-butane-2,3-diol + NAD+ <=> acetoin + NADH + H+; Paenibacillus polymyxa, Paenibacillus polymyxa ZJ-9 [Gao 2013]
- meso-butane-2,3-diol + NAD+ <=> acetoin + NADH + H+ (61% activity compared to (2R,3R)-butane-2,3-diol in the oxidation reaction); Mycobacterium sp. [Takeda 2011]
- meso-butane-2,3-diol + NAD+ <=> acetoin + NADH + H+ (72% activity compared to (2R,3R)-butane-2,3-diol in the oxidation reaction); Paenibacillus polymyxa [Yu 2011]
- methyl glyoxal + NADH -> ?; Klebsiella aerogenes [Carballo 1991]
- methyl pyruvate + NADH -> ?; Klebsiella aerogenes [Carballo 1991]
- n-butylaldehyde + NADH + H+ -> ? (low activity); Bacillus licheniformis [Ge 2016]
- pentane-1,2-diol + NAD+ -> ? (very low activity); Bacillus licheniformis [Ge 2016]
- pentane-2,3-dione + NADH + H+ -> ? (low activity); Bacillus licheniformis [Ge 2016]
- pentane-2,4-dione + NADH + H+ -> ? (low activity); Bacillus licheniformis [Ge 2016]
- propane-1,2-diol + NAD+ -> ? (58.6% activity compared to (R,R)-butane-2,3-diol); Bacillus sp. (in: Bacteria) [Kang 2015]
- propane-1,2-diol + NAD+ -> ? (low activity); Bacillus licheniformis [Ge 2016]
- propane-1,2-diol + NAD+ -> ? + NADH + H+; Pseudomonas aeruginosa [Liu 2018]
- propane-1,3-diol + NAD+ -> ? (1.4% activity compared to (R,R)-butane-2,3-diol); Bacillus sp. (in: Bacteria) [Kang 2015]
- propionaldehyde + NADH + H+ -> ? + NAD+; Saccharomyces cerevisiae [Kuang 2020]
- pyruvic aldehyde + NADH -> ? (81% of the activity with acetoin); Pyrococcus furiosus [Machielsen 2006]
- rac acetoin + NADH + H+ -> (2R,3R)-butane-2,3-diol + NAD+; Pseudomonas aeruginosa [Liu 2018]
- rac acetoin + NADH + H+ -> (2R,3S)-butane-2,3-diol + NAD+; Pseudomonas aeruginosa [Liu 2018]
- rac-1,2-propanediol + NAD+ -> hydroxyacetone + NADH + H+ (68% activity compared to (2R,3R)-butane-2,3-diol in the oxidation reaction); Mycobacterium sp. [Takeda 2011]
- sodium lactate + NAD+ -> ? (10.2% activity compared to (2R,3R)-butane-2,3-diol); Rhodococcus erythropolis [Yu 2015]

Cofactors:
- no activity with NADH; Clostridium autoethanogenum [Koepke 2014]
- no activity with NADP+ or NADPH as the coenzyme, respectively; Paenibacillus polymyxa [Gao 2013]
- no activity with NADPH; Bacillus subtilis subsp. subtilis [Cui 2017]
- NAD+; Pseudomonas sp., Bacillus sp. (in: Bacteria), Micrococcus sp., Enterobacter sp., Brevibacillus sp., Paracoccus denitrificans, Bacillus subtilis, Paenibacillus polymyxa, Aeromonas hydrophila, Gluconobacter oxydans, Mycobacterium sp., Weizmannia coagulans, Corynebacterium glutamicum, Bacillus licheniformis, Klebsiella pneumoniae, Serratia marcescens, Haloarcula marismortui, Corynebacterium crenatum, Rhodococcus erythropolis, Saccharomyces cerevisiae, Pseudomonas aeruginosa, Paenibacillus brasilensis, Bacillus thuringiensis serovar kurstaki, Bacillus amyloliquefaciens, Saccharomyces uvarum, Bacillus subtilis subsp. subtilis [Sadaharu 1983, Nokhal 1986, Höhn-Bentz 1978, Yu 2011, Takeda 2011, Gao 2013, Miao 2013, Rados 2016, de Oliveira 2016, Kang 2015, Ge 2016, Cui 2014, Wang 2014, Bai 2015, Kochius 2014, Hao 2014, Zhao 2015, Yu 2015, Bae 2016, Zhang 2014, Liu 2018, Dias 2018, Kuang 2020, Gong 2019, Yamada 2017]
- NAD+; further papers [Li 2017, Schilling 2020, Zhang 2019, Zhang 2017]
- NAD+ (can use NAD(H) and NADP(H) as cofactor, clear preference for NADH); Pyrococcus furiosus [Machielsen 2006]
- NAD+ (no activity with NADP+ as cofactor); Saccharomyces cerevisiae, Klebsiella aerogenes [Gonzalez 2001, Carballo 1991, Gonzalez 2000]
- NADH; Bacillus subtilis, Paenibacillus polymyxa, Aeromonas hydrophila, Gluconobacter oxydans, Saccharomyces cerevisiae, Mycobacterium sp., Bacillus licheniformis, Serratia marcescens, Rhodococcus erythropolis, Pseudomonas aeruginosa, Bacillus thuringiensis serovar kurstaki, Bacillus amyloliquefaciens, Saccharomyces uvarum, Bacillus subtilis subsp. subtilis [Höhn-Bentz 1978, Ehsani 2009a, Ehsani 2009b, Yu 2011, Takeda 2011, Gao 2013, Cui 2014, Bai 2015, Yu 2015, Zhang 2014, Liu 2018, Kuang 2020, Gong 2019, Yamada 2017, Li 2017, Schilling 2020, Zhang 2019, Zhang 2017]
- NADH (can use NAD(H) and NADP(H) as cofactor, clear preference for NADH); Pyrococcus furiosus [Machielsen 2006]
- NADH (cofoactor of mutant G198D/S199 V/P201E/Y218A); Clostridium autoethanogenum [Maddock 2015]
- NADH (dependent on); Bacillus subtilis subsp. subtilis [Cui 2017]
- NADH (preferred over NADPH); Escherichia coli [Liang 2017]
- NADP+ (14% of the activity with NAD+); Pyrococcus furiosus [Machielsen 2006]
- NADPH; Clostridium autoethanogenum, Saccharomyces cerevisiae [Koepke 2014, Kuang 2020]
- NADPH (NADH is preferred over NADPH); Escherichia coli [Liang 2017]
- NADPH (strictly dependent on NADPH); Clostridium autoethanogenum [Maddock 2015]

Metals and ions:
- Na+ and Mg2+ cause no significant activation; Rhodococcus erythropolis [Yu 2015]
- no requirement; Bacillus subtilis, Paenibacillus polymyxa, Aeromonas hydrophila, Gluconobacter oxydans [Höhn-Bentz 1978]
- not influenced by Fe2+, NH3+, Ni2+, and Ba2+; Corynebacterium crenatum [Zhao 2015]
- Ca2+ (up to 1.5fold increase of activity at 1 mM); Corynebacterium crenatum [Zhao 2015]
- Fe2+ (GDH activity is significantly enhanced to 784% for meso-2,3-butanediol oxidation in the presence of Fe2+); Serratia marcescens [Zhang 2014]
- K+ (138.9% activity at 1 mM); Rhodococcus erythropolis [Yu 2015]
- Mg2+ (activation); Saccharomyces cerevisiae [Heidlas 1990]
- Mg2+ (enhances (3S/3R)-acetoin reduction); Serratia marcescens [Zhang 2014]
- Mg2+ (up to 1.5fold increase of activity at 1 mM); Corynebacterium crenatum [Zhao 2015]
- Mn2+ (1 mM Mn2+ increases BcBDH's activity in biotransformations); Alkalihalobacillus clausii [Muschallik 2020]
- Mn2+ (GDH activity is significantly enhanced for (3S/3R)-acetoin reduction in the presence of Mn2+); Serratia marcescens [Zhang 2014]
- Mn2+ (activation); Saccharomyces cerevisiae [Heidlas 1990]
- Mn2+ (up to 1.2fold increase of activity at 1 mM); Corynebacterium crenatum [Zhao 2015]
- Na+ (enhances (3S/3R)-acetoin reduction); Serratia marcescens [Zhang 2014]
- NH4+ (enhances (3S/3R)-acetoin reduction); Serratia marcescens [Zhang 2014]
- Zn2+ (a zinc-containing alcohol dehydrogenase); Rhodococcus erythropolis [Yu 2015]
- Zn2+ (contains zinc); Bacillus sp. (in: Bacteria) [Kang 2015]
- Zn2+ (dependent on); Weizmannia coagulans [Miao 2013]
- Zn2+ (required, the enzyme has a catalytic Zn site (Cys37, His69 and Glu151) and a structural Zn site (Cys99, Cys102, Cys105 and Cys113)); Bacillus thuringiensis serovar kurstaki [Gong 2019]
- Zn2+ (the enzyme has a catalytic zinc binding domain); Saccharomyces cerevisiae [Kuang 2020]
- Zn2+ (up to 1.7fold increase of activity at 1 mM); Corynebacterium crenatum [Zhao 2015]
- Zn2+ (zinc binding enzyme); Pseudomonas aeruginosa [Liu 2018]

Activators (+):
- nonionic detergent Triton X-100 and Tween 80, as well as DMSO have no significant effect on enzyme activity; Bacillus thuringiensis serovar kurstaki [Gong 2019]
- DMSO (the addition of 10% (v/v) dimethyl sulfoxide increases the activity by 161.2%); Rhodococcus erythropolis [Yu 2015]
- oxygen (oxygen supply in the culture of Bacillus subtilis has an important impact on the product yield, productivity and 2,3-butanediol formation in acetoin fermentation. In general, high oxygen supply favours acetoin formation and decrease 2,3-butanediol final yield); Bacillus subtilis [Zhang 2017]

Inhibitors (-):
- nonionic detergent Triton X-100 and Tween 80, as well as DMSO have no significant effect on enzyme activity; Bacillus thuringiensis serovar kurstaki [Gong 2019]
- 4-Methylpyrazole; Saccharomyces cerevisiae [Gonzalez 2001]
- 5,5'-dithiobis(2-nitrobenzoic acid); Mycobacterium sp. [Takeda 2011]
- acetone (38.3% residual activity at 10% (v/v)); Rhodococcus erythropolis [Yu 2015]
- acetonitrile (2.4% residual activity at 10% (v/v)); Rhodococcus erythropolis [Yu 2015]
- Ag+ (complete inhibition at 1 mM); Rhodococcus erythropolis [Yu 2015]
- Al3+ (21.6% residual activity at 1 mM); Rhodococcus erythropolis [Yu 2015]
- Ba2+ (85.8% residual activity at 1 mM); Rhodococcus erythropolis [Yu 2015]
- Borate buffer; Paenibacillus polymyxa [Höhn-Bentz 1978]
- Ca2+ (89.3% residual activity at 1 mM); Rhodococcus erythropolis [Yu 2015]
- Ca2+ (inhibits (3S/3R)-acetoin reduction); Serratia marcescens [Zhang 2014]
- Co2+ (79.5% residual activity at 1 mM); Rhodococcus erythropolis [Yu 2015]
- Cu2+; Mycobacterium sp. [Takeda 2011]
- Cu2+ (complete inhibition at 1 mM); Rhodococcus erythropolis [Yu 2015]
- Cu2+ (strong inhibition at 1 mM); Corynebacterium crenatum [Zhao 2015]
- dipicolinate; Saccharomyces cerevisiae [Heidlas 1990]
- DMSO (8.4% residual activity at 40% (v/v)); Rhodococcus erythropolis [Yu 2015]
- EDTA; Saccharomyces cerevisiae, Mycobacterium sp., Rhodococcus erythropolis, Bacillus thuringiensis serovar kurstaki [Heidlas 1990, Takeda 2011, Yu 2015, Gong 2019]
- EDTA (strong inhibition at 1 mM); Corynebacterium crenatum [Zhao 2015]
- ethanol (3.7% residual activity at 10% (v/v)); Rhodococcus erythropolis [Yu 2015]
- Fe2+ (complete inhibition at 1 mM); Rhodococcus erythropolis [Yu 2015]
- Fe2+ (strongly inhibits (3S/3R)-acetoin reduction by over 85%); Serratia marcescens [Zhang 2014]
- Fe3+ (slight inhibition at 1 mM); Corynebacterium crenatum [Zhao 2015]
- Fe3+ (strongly inhibits (3S/3R)-acetoin reduction by over 85%); Serratia marcescens [Zhang 2014]
- Hg2+; Mycobacterium sp. [Takeda 2011]
- methanol (14% residual activity at 10% (v/v)); Rhodococcus erythropolis [Yu 2015]
- Mn2+ (81.1% residual activity at 1 mM); Rhodococcus erythropolis [Yu 2015]
- Na+ (slight inhibition at 1 mM); Corynebacterium crenatum [Zhao 2015]
- NADH (NADH availability limits the 2,3-butanediol dehydrogenase reaction); Saccharomyces cerevisiae [Ehsani 2009a]
- o-phenanthroline; Saccharomyces cerevisiae [Heidlas 1990]
- Zn2+; Mycobacterium sp. [Takeda 2011]
- Zn2+ (3.4% residual activity at 1 mM); Rhodococcus erythropolis [Yu 2015]
- Zn2+ (inhibits (3S/3R)-acetoin reduction); Serratia marcescens [Zhang 2014]

KM:
- Michaelis-Menten kinetics; Bacillus subtilis subsp. subtilis [Cui 2017]
- 0.0017 mM for NADPH (wild-type, pH 7.5, 25°C); Clostridium autoethanogenum [Maddock 2015]
- 0.0056 mM for NADPH (mutant S199A, pH 7.5, 25°C); Clostridium autoethanogenum [Maddock 2015]
- 0.036 mM for NADPH (mutant S199R, pH 7.5, 25°C); Clostridium autoethanogenum [Maddock 2015]
- 0.044 mM for NADPH (mutant enzyme E221S/I222R); Saccharomyces cerevisiae [Ehsani 2009b]
- 0.044 mM for NADPH (mutant enzyme E221S/I222R/A223S); Saccharomyces cerevisiae [Ehsani 2009b]
- 0.045 mM for NADH (wild type enzyme); Saccharomyces cerevisiae [Ehsani 2009b]
- 0.046 mM for NADH (pH 8.0, 22°C); Paenibacillus polymyxa [Yu 2011]
- 0.052 mM for (2S,3S)-butane-2,3-diol (at pH 10.5 and 30°C); Corynebacterium glutamicum [Rados 2016]
- 0.055 mM for NADH; Saccharomyces cerevisiae [Gonzalez 2001]
- 0.057 mM for (2R,3R)-butane-2,3-diol (pH 7.4, 30°C); Pseudomonas aeruginosa [Liu 2018]
- 0.06 mM for (3R,3S)-acetoin (pH 7.0, 30°C); Mycobacterium sp. [Takeda 2011]
- 0.08 mM for NADH (with diacetyl as cosubstrate, at pH 10.0 and 45°C); Rhodococcus erythropolis [Yu 2015]
- 0.087 mM for NADPH (mutant enzyme E221S); Saccharomyces cerevisiae [Ehsani 2009b]
- 0.097 mM for NADH; Pyrococcus furiosus [Machielsen 2006]
- 0.1 mM for diacetyl (at pH 10.0 and 45°C); Rhodococcus erythropolis [Yu 2015]
- 0.1 mM for NADH; Paenibacillus polymyxa [Höhn-Bentz 1978]
- 0.12 mM for (R)-acetoin (at pH 6.0 and 50°C); Bacillus sp. (in: Bacteria) [Kang 2015]
- 0.13 mM for diacetyl (at pH 6.0 and 50°C); Bacillus sp. (in: Bacteria) [Kang 2015]
- 0.16 mM for NAD+; Klebsiella aerogenes [Carballo 1991]
- 0.2 mM for (3R,3S)-acetoin (pH 7.0, 30°C); Paenibacillus polymyxa [Gao 2013]
- 0.2 mM for NAD+; Paenibacillus polymyxa [Höhn-Bentz 1978]
- 0.23 mM for (2S)-acetoin (at pH 10.5 and 30°C); Corynebacterium glutamicum [Rados 2016]
- 0.3 mM for (3R,3S)-acetoin (pH 8.0, 22°C); Paenibacillus polymyxa [Yu 2011]
- 0.32 mM for NADH (pH 7.0, 30°C); Paenibacillus polymyxa [Gao 2013]
- 0.4 mM for acetoin; Klebsiella aerogenes [Carballo 1991]
- 0.53 mM for acetoin; Paenibacillus polymyxa [Höhn-Bentz 1978]
- 0.54 mM for NAD+ (pH 11.0, 22°C); Paenibacillus polymyxa [Yu 2011]
- 0.55 mM for NAD+; Saccharomyces cerevisiae [Gonzalez 2001]
- 0.58 mM for (2R,3R)-butane-2,3-diol (at pH 6.5 and 55°C); Rhodococcus erythropolis [Yu 2015]
- 0.6 mM for acetone (pH 7.5, 25°C); Clostridium autoethanogenum [Koepke 2014]
- 0.6 mM for NAD+; Pyrococcus furiosus [Machielsen 2006]
- 0.65 mM for acetaldehyde (recombinant enzyme, pH 7.0, 30°C, with NADH, from strain B); Saccharomyces cerevisiae [Kuang 2020]
- 0.67 mM for acetaldehyde (recombinant enzyme, pH 7.0, 30°C, with NADH, from strain B); Saccharomyces cerevisiae [Kuang 2020]
- 0.7 mM for NADH (mutant enzyme E221S); Saccharomyces cerevisiae [Ehsani 2009b]
- 0.76 mM for (2R,3R)-butane-2,3-diol (pH 10.0, 50°C, recombinant enzyme); Bacillus thuringiensis serovar kurstaki [Gong 2019]
- 0.8 mM for 2-butanone (mutant S199A, pH 7.5, 25°C); Clostridium autoethanogenum [Maddock 2015]
- 0.84 mM for acetoin ((S)-acetoin, pH 7.0, 30°C); Paenibacillus polymyxa [Gao 2013]
- 0.9 mM for acetone (mutant S199A, pH 7.5, 25°C); Clostridium autoethanogenum [Maddock 2015]
- 1 mM for 2-hydroxyacetophenone (pH 7.0, 25°C, recombinant His-tagged enzyme); Bacillus subtilis subsp. subtilis [Cui 2017]
- 1 mM for acetone (wild-type, pH 7.5, 25°C); Clostridium autoethanogenum [Maddock 2015]
- 1.04 mM for NAD+ (with (2R,3R)-butane-2,3-diol as cosubstrate, at pH 6.5 and 55°C); Rhodococcus erythropolis [Yu 2015]
- 1.1 mM for acetone (mutant S199R, pH 7.5, 25°C); Clostridium autoethanogenum [Maddock 2015]
- 1.2 mM for acetone (mutant S199C, pH 7.5, 25°C); Clostridium autoethanogenum [Maddock 2015]
- 1.2 mM for Butanone (pH 7.5, 25°C); Clostridium autoethanogenum [Koepke 2014]
- 1.49 mM for (R)-acetoin (at pH 7.0 and 30°C); Corynebacterium glutamicum [Rados 2016]
- 1.5 mM for 2-butanone (mutant S199C, pH 7.5, 25°C); Clostridium autoethanogenum [Maddock 2015]
- 1.6 mM for acetone (mutant S199G, pH 7.5, 25°C); Clostridium autoethanogenum [Maddock 2015]
- 1.6 mM for diacetyl; Klebsiella aerogenes [Carballo 1991]
- 1.76 mM for (2R,3R)-butane-2,3-diol (pH 11.0, 22°C); Paenibacillus polymyxa [Yu 2011]
- 1.8 mM for 2-butanone (wild-type, pH 7.5, 25°C); Clostridium autoethanogenum [Maddock 2015]
- 1.9 mM for 2-butanone (mutant S199R, pH 7.5, 25°C); Clostridium autoethanogenum [Maddock 2015]
- 119.3 mM for (2R,3R)-butane-2,3-diol (enzyme GldA, at pH 9.0 and 30°C); Klebsiella pneumoniae [Wang 2014]
- 12.06 mM for (3R,3S)-butane-2,3-diol (enzyme DhaD, at pH 9.0 and 30°C); Klebsiella pneumoniae [Wang 2014]
- 120 mM for (R)-acetoin (mutant S199A, pH 7.5, 25°C); Clostridium autoethanogenum [Maddock 2015]
- 13.6 mM for acetoin (cosubstrate NADPH, pH 7.0, temperature not specified in the publication); Escherichia coli [Liang 2017]
- 14 mM for (2R,3R)-2,3-butanediol; Saccharomyces cerevisiae [Gonzalez 2001]
- 14.49 mM for glycerol (enzyme GldA, at pH 9.0 and 30°C); Klebsiella pneumoniae [Wang 2014]
- 14.5 mM for 1-hydroxy-2-propanone; Saccharomyces cerevisiae [Gonzalez 2001]
- 15.52 mM for glycolaldehyde (recombinant enzyme, pH 7.0, 30°C, with NADH, from strain Y); Saccharomyces cerevisiae [Kuang 2020]
- 161 mM for (R)-acetoin (mutant enzyme E221S); Saccharomyces cerevisiae [Ehsani 2009b]
- 17.91 mM for glycolaldehyde (recombinant enzyme, pH 7.0, 30°C, with NADH, from strain B); Saccharomyces cerevisiae [Kuang 2020]
- 18 mM for Methyl pyruvate; Klebsiella aerogenes [Carballo 1991]
- 190 mM for (R)-acetoin (mutant S199W, pH 7.5, 25°C); Clostridium autoethanogenum [Maddock 2015]
- 2 mM for acetone (mutant S199W, pH 7.5, 25°C); Clostridium autoethanogenum [Maddock 2015]
- 2.01 mM for (R,R)-butane-2,3-diol (at pH 10.5 and 30°C); Corynebacterium glutamicum [Rados 2016]
- 2.3 mM for NAD+ (pH 7.0, 30°C); Paenibacillus polymyxa [Gao 2013]
- 2.4 mM for 2-butanone (mutant S199G, pH 7.5, 25°C); Clostridium autoethanogenum [Maddock 2015]
- 2.6 mM for 2,3-Butanediol; Klebsiella aerogenes [Carballo 1991]
- 2.73 mM for meso-butane-2,3-diol (pH 7.0, 30°C); Paenibacillus polymyxa [Gao 2013]
- 20 mM for ethyl pyruvate; Klebsiella aerogenes [Carballo 1991]
- 20.18 mM for acetaldehyde (recombinant enzyme, pH 7.0, 30°C, with NADH, from strain Y); Saccharomyces cerevisiae [Kuang 2020]
- 230 mM for (R)-acetoin (mutant S199G, pH 7.5, 25°C); Clostridium autoethanogenum [Maddock 2015]
- 236.4 mM for (2R,3R)-butane-2,3-diol (enzyme DhaD, at pH 9.0 and 30°C); Klebsiella pneumoniae [Wang 2014]
- 29.42 mM for glycolaldehyde (recombinant enzyme, pH 7.0, 30°C, with NADH, from strain B); Saccharomyces cerevisiae [Kuang 2020]
- 3 mM for (R)-acetoin (wild type enzyme); Saccharomyces cerevisiae [Ehsani 2009b]
- 3.3 mM for D-(-)2,3-butanediol; Paenibacillus polymyxa [Höhn-Bentz 1978]
- 3.4 mM for acetoin (cosubstrate NADH, pH 7.0, temperature not specified in the publication); Escherichia coli [Liang 2017]
- 3.6 mM for 2-butanone (mutant S199W, pH 7.5, 25°C); Clostridium autoethanogenum [Maddock 2015]
- 3.67 mM for (2R,3S)-butane-2,3-diol (pH 10.0, 50°C, recombinant enzyme); Bacillus thuringiensis serovar kurstaki [Gong 2019]
- 33 mM for (R)-acetoin (mutant enzyme E221S/I222R/A223S); Saccharomyces cerevisiae [Ehsani 2009b]
- 34 mM for (R)-acetoin (mutant S199R, pH 7.5, 25°C); Clostridium autoethanogenum [Maddock 2015]
- 37.39 mM for meso-butane-2,3-diol (enzyme DhaD, at pH 9.0 and 30°C); Klebsiella pneumoniae [Wang 2014]
- 38 mM for 1,2-propanediol; Paenibacillus polymyxa [Höhn-Bentz 1978]
- 4.15 mM for (3R,3S)-butane-2,3-diol (enzyme GldA, at pH 9.0 and 30°C); Klebsiella pneumoniae [Wang 2014]
- 4.49 mM for acetaldehyde (recombinant enzyme, pH 7.0, 30°C, with NADH, from strain Y); Saccharomyces cerevisiae [Kuang 2020]
- 4.5 mM for (3R,3S)-acetoin; Saccharomyces cerevisiae [Gonzalez 2001]
- 4.94 mM for meso-butane-2,3-diol (enzyme GldA, at pH 9.0 and 30°C); Klebsiella pneumoniae [Wang 2014]
- 45 mM for (R)-acetoin (mutant S199C, pH 7.5, 25°C); Clostridium autoethanogenum [Maddock 2015]
- 5.5 mM for acetaldehyde (pH 7.5, 25°C); Clostridium autoethanogenum [Koepke 2014]
- 5.62 mM for meso-butane-2,3-diol (pH 11.0, 22°C); Paenibacillus polymyxa [Yu 2011]
- 6 mM for 2,3-pentanediol; Klebsiella aerogenes [Carballo 1991]
- 6.01 mM for (R,R)-butane-2,3-diol (at pH 9.0 and 50°C); Bacillus sp. (in: Bacteria) [Kang 2015]
- 6.25 mM for meso-2,3-butanediol; Paenibacillus polymyxa [Höhn-Bentz 1978]
- 6.38 mM for meso-butane-2,3-diol (at pH 9.0 and 50°C); Bacillus sp. (in: Bacteria) [Kang 2015]
- 6.5 mM for acetoin; Pyrococcus furiosus [Machielsen 2006]
- 65 mM for (2R,3R)-2,3-butanediol (pH 7.5, 25°C); Clostridium autoethanogenum [Koepke 2014]
- 7.67 mM for (2R,3R)-butane-2,3-diol (pH 7.0, 30°C); Paenibacillus polymyxa [Gao 2013]
- 71 mM for acetoin (pH 7.5, 25°C); Clostridium autoethanogenum [Koepke 2014]
- 75 mM for methyl glyoxal; Klebsiella aerogenes [Carballo 1991]
- 77 mM for (R)-acetoin (mutant enzyme E221S/I222R); Saccharomyces cerevisiae [Ehsani 2009b]
- 86.8 mM for 2,3-Butanediol; Pyrococcus furiosus [Machielsen 2006]
- 87 mM for diacetyl; Paenibacillus polymyxa [Höhn-Bentz 1978]
- 9.38 mM for glycolaldehyde (recombinant enzyme, pH 7.0, 30°C, with NADH, from strain Y); Saccharomyces cerevisiae [Kuang 2020]
- 93.62 mM for glycerol (enzyme DhaD, at pH 9.0 and 30°C); Klebsiella pneumoniae [Wang 2014]
- 98 mM for (R)-acetoin (wild-type, pH 7.5, 25°C); Clostridium autoethanogenum [Maddock 2015]

Enzyme: EC 1.1.1.4: (R,R)-butanediol dehydrogenase.

References:
[Sadaharu 1983] Sadaharu, U.; Masuda, H.; Miroyuhi, M. Stereospecific and electrophoretic natures of bacterial 2,3-butanediol dehydrogenases (1983), J. Ferment. Technol., 61, 467-471.
[Nokhal 1986] Nokhal, T.H.; Schlegel, H.G. Fermentation enzymes in strains of Paracoccus denitrificans (1986), Arch. Microbiol., 145, 197-201.
[Höhn-Bentz 1978] Höhn-Bentz, H.; Radler, F. Bacterial 2,3-butanediol dehydrogenases (1978), Arch. Microbiol., 116, 197-203.
[Gonzalez 2001] Gonzalez, E.; Fernandez, M.R.; Larroy, C.; Pares, X.; Biosca, J.A. Characterization and functional role of Saccharomyces cerevisiae 2,3-butanediol dehydrogenase (2001), Chem. Biol. Interact., 130, 425-434.
[Heidlas 1990] Heidlas, J.; Tressl, R. Purification and characterization of a (R)-2,3-butanediol dehydrogenase from Saccharomyces cerevisiae (1990), Arch. Microbiol., 154, 267-273.
[Crow 1990] Crow, V.L. Properties of 2,3-butanediol dehydrogenase from Lactococcus lactis subsp. lactis in relation to citrate fermentation (1990), Appl. Environ. Microbiol., 56, 1656-1665.
[Carballo 1991] Carballo, J.; Martin, R.; Bernardo, A.; Gonzalez, J. Purification, characterization and some properties of diacetyl(acetoin) reductase from Enterobacter aerogenes (1991), Eur. J. Biochem., 198, 327-332.
[Gonzalez 2000] Gonzalez, E.; Fernandez, M.R.; Larroy, C.; Sola, L.; Pericas, M.A.; Pares, X.; Biosca, J.A. Characterization of a (2R,3R)-2,3-butaendiol dehydrogenase as the Saccharomyces cerevisiae YAL060W gene product (2000), J. Biol. Chem., 275, 35876-35885.
[Machielsen 2006] Machielsen, R.; Uria, A.R.; Kengen, S.W.; van der Oost, J. Production and characterization of a thermostable alcohol dehydrogenase that belongs to the aldo-keto reductase uperfamily (2006), Appl. Environ. Microbiol., 72, 233-238.
[Ehsani 2009a] Ehsani, M.; Fernandez, M.R.; Biosca, J.A.; Julien, A.; Dequin, S. Engineering of 2,3-butanediol dehydrogenase to reduce acetoin formation by glycerol-overproducing, low-alcohol Saccharomyces cerevisiae (2009), Appl. Environ. Microbiol., 75, 3196-3205.
[Ehsani 2009b] Ehsani, M.; Fernandez, M.R.; Biosca, J.A.; Dequin, S. Reversal of coenzyme specificity of 2,3-butanediol dehydrogenase from Saccharomyces cerevisae and in vivo functional analysis (2009), Biotechnol. Bioeng., 104, 381-389.
[Yu 2011] Yu, B.; Sun, J.; Bommareddy, R.R.; Song, L.; Zeng, A.P. Novel (2R,3R)-2,3-butanediol dehydrogenase from potential industrial strain Paenibacillus polymyxa ATCC 12321 (2011), Appl. Environ. Microbiol., 77, 4230-4233.
[Takeda 2011] Takeda, M.; Muranushi, T.; Inagaki, S.; Nakao, T.; Motomatsu, S.; Suzuki, I.; Koizumi, J. Identification and characterization of a mycobacterial (2R,3R)-2,3-butanediol dehydrogenase (2011), Biosci. Biotechnol. Biochem., 75, 2384-2389.
[Gao 2013] Gao, J.; Yang, H.H.; Feng, X.H.; Li, S.; Xu, H. A 2,3-butanediol dehydrogenase from Paenibacillus polymyxa ZJ-9 for mainly producing R,R-2,3-butanediol: purification, characterization and cloning (2013), J. Basic Microbiol., 53, 733-741.
[Miao 2013] Miao, X.; Huang, X.; Zhang, G.; Zhao, X.; Zhu, X.; Dong, H. Crystallization and preliminary X-ray study of a (2R,3R)-2,3-butanediol dehydrogenase from Bacillus coagulans 2-6 (2013), Acta Crystallogr. Sect. F, 69, 1140-1142.
[Koepke 2014] Koepke, M.; Gerth, M.L.; Maddock, D.J.; Mueller, A.P.; Liew, F.; Simpson, S.D.; Patrick, W.M. Reconstruction of an acetogenic 2,3-butanediol pathway involving a novel NADPH-dependent primary-secondary alcohol dehydrogenase (2014), Appl. Environ. Microbiol., 80, 3394-3403.
[Rados 2016] Rados, D.; Turner, D.L.; Catarino, T.; Hoffart, E.; Neves, A.R.; Eikmanns, B.J.; Blombach, B.; Santos, H. Stereospecificity of Corynebacterium glutamicum 2,3-butanediol dehydrogenase and implications for the stereochemical purity of bioproduced 2,3-butanediol (2016), Appl. Microbiol. Biotechnol., 100, 10573-10583.
[de Oliveira 2016] de Oliveira, R.R.; Nicholson, W.L. Synthetic operon for (R,R)-2,3-butanediol production in Bacillus subtilis and Escherichia coli (2016), Appl. Microbiol. Biotechnol., 100, 719-728.
[Kang 2015] Kang, I.Y.; Park, J.M.; Hong, W.K.; Kim, Y.S.; Jung, Y.R.; Kim, S.B.; Heo, S.Y.; Lee, S.M.; Kang, J.Y.; Oh, B.R.; Kim, D.H.; Seo, J.W.; Kim, C.H. Enhanced production of 2,3-butanediol by a genetically engineered Bacillus sp. BRC1 using a hydrolysate of empty palm fruit bunches (2015), Bioprocess Biosyst. Eng., 38, 299-305.
[Ge 2016] Ge, Y.; Li, K.; Li, L.; Gao, C.; Zhang, L.; Ma, C.; Xu, P. Contracted but effective: Production of enantiopure 2,3-butanediol by thermophilic and GRAS: Bacillus licheniformis (2016), Green Chem., 18, 4693-4703.
[Cui 2014] Cui, Y.; Zhou, J.; Gao, L.; Zhu, C.; Jiang, X.; Fu, S.; Gong, H. Utilization of excess NADH in 2,3-butanediol-deficient Klebsiella pneumoniae for 1,3-propanediol production (2014), J. Appl. Microbiol., 117, 690-698.
[Wang 2014] Wang, Y.; Tao, F.; Xu, P. Glycerol dehydrogenase plays a dual role in glycerol metabolism and 2,3-butanediol formation in Klebsiella pneumoniae (2014), J. Biol. Chem., 289, 6080-6090.
[Bai 2015] Bai, F.; Dai, L.; Fan, J.; Truong, N.; Rao, B.; Zhang, L.; Shen, Y. Engineered Serratia marcescens for efficient (3R)-acetoin and (2R,3R)-2,3-butanediol production (2015), J. Ind. Microbiol. Biotechnol., 42, 779-786.
[Kochius 2014] Kochius, S.; Paetzold, M.; Scholz, A.; Merkens, H.; Vogel, A.; Ansorge-Schumacher, M.; Hollmann, F.; Schrader, J.; Holtmann, D. Enantioselective enzymatic synthesis of the alpha-hydroxy ketone (R)-acetoin from meso-2,3-butanediol (2014), J. Mol. Catal. B, 103, 61-66.
[Hao 2014] Hao, W.; Ji, F.; Wang, J.; Zhang, Y.; Wang, T.; Bao, Y. Biochemical characterization of unusual meso-2,3-butanediol dehydrogenase from a strain of Bacillus subtilis (2014), J. Mol. Catal. B, 109, 184-190.
[Zhao 2015] Zhao, X.; Zhang, X.; Rao, Z.; Bao, T.; Li, X.; Xu, M.; Yang, T.; Yang, S. Identification and characterization of a novel 2,3-butanediol dehydrogenase/acetoin reductase from Corynebacterium crenatum SYPA5-5 (2015), Lett. Appl. Microbiol., 61, 573-579.
[Yu 2015] Yu, M.; Huang, M.; Song, Q.; Shao, J.; Ying, X. Characterization of a (2R,3R)-2,3-butanediol dehydrogenase from Rhodococcus erythropolis WZ010 (2015), Molecules, 20, 7156-7173.
[Maddock 2015] Maddock, D.J.; Patrick, W.M.; Gerth, M.L. Substitutions at the cofactor phosphate-binding site of a clostridial alcohol dehydrogenase lead to unexpected changes in substrate specificity (2015), Protein Eng. Des. Sel., 28, 251-258.
[Bae 2016] Bae, S.J.; Kim, S.; Hahn, J.S. Efficient production of acetoin in Saccharomyces cerevisiae by disruption of 2,3-butanediol dehydrogenase and expression of NADH oxidase (2016), Sci. Rep., 6, 27667.
[Zhang 2014] Zhang, L.; Xu, Q.; Peng, X.; Xu, B.; Wu, Y.; Yang, Y.; Sun, S.; Hu, K.; Shen, Y. Cloning, expression and characterization of glycerol dehydrogenase involved in 2,3-butanediol formation in Serratia marcescens H30 (2014), J. Ind. Microbiol. Biotechnol., 41, 1319-1327.
[Liang 2017] Liang, K.; Shen, C.R. Selection of an endogenous 2,3-butanediol pathway in Escherichia coli by fermentative redox balance (2017), Metab. Eng., 39, 181-191.
[Liu 2018] Liu, Q.; Liu, Y.; Kang, Z.; Xiao, D.; Gao, C.; Xu, P.; Ma, C. 2,3-Butanediol catabolism in Pseudomonas aeruginosa PAO1 (2018), Environ. Microbiol., 20, 3927-3940 .
[Dias 2018] Dias, B.D.C.; Lima, M.E.D.N.V.; Vollu, R.E.; da Mota, F.F.; da Silva, A.J.R.; de Castro, A.M.; Freire, D.M.G.; Seldin, L. 2,3-Butanediol production by the non-pathogenic bacterium Paenibacillus brasilensis (2018), Appl. Microbiol. Biotechnol., 102, 8773-8782 .
[Kuang 2020] Kuang, X.; Ouyang, Y.; Guo, Y.; Li, Q.; Wang, H.; Abrha, G.T.; Ayepa, E.; Gu, Y.; Li, X.; Chen, Q.; Ma, M. New insights into two yeast BDHs from the PDH subfamily as aldehyde reductases in context of detoxification of lignocellulosic aldehyde inhibitors (2020), Appl. Microbiol. Biotechnol., 104, 6679-6692 .
[Gong 2019] Gong, F.; Liu, Q.; Tan, H.; Li, T.; Tan, C.; Yin, H. Cloning, expression and characterization of a novel (2R,3R) -2,3-butanediol dehydrogenase from Bacillus thuringiensis (2019), Biocatal. Agricult. Biotechnol., 22, 10137 .
[Yamada 2017] Yamada, R.; Wakita, K.; Mitsui, R.; Nishikawa, R.; Ogino, H. Efficient production of 2,3-butanediol by recombinant Saccharomyces cerevisiae through modulation of gene expression by cocktail delta-integration (2017), Biores. Technol., 245, 1558-1566 .
[Cui 2017] Cui, Z.; Zhang, J.; Fan, X.; Zheng, G.; Chang, H.; Wei, W. Highly efficient bioreduction of 2-hydroxyacetophenone to (S)- and (R)-1-phenyl-1,2-ethanediol by two substrate tolerance carbonyl reductases with cofactor regeneration (2017), J. Biotechnol., 243, 1-9 .
[Li 2017] Li, P.; Guo, X.; Shi, T.; Hu, Z.; Chen, Y.; Du, L.; Xiao, D. Reducing diacetyl production of wine by overexpressing BDH1 and BDH2 in Saccharomyces uvarum (2017), J. Ind. Microbiol. Biotechnol., 44, 1541-1550 .
[Schilling 2020] Schilling, C.; Ciccone, R.; Sieber, V.; Schmid, J. Engineering of the 2,3-butanediol pathway of Paenibacillus polymyxa DSM 365 (2020), Metab. Eng., 61, 381-388 .
[Zhang 2019] Zhang, X.; Han, R.; Bao, T.; Zhao, X.; Li, X.; Zhu, M.; Yang, T.; Xu, M.; Shao, M.; Zhao, Y.; Rao, Z. Synthetic engineering of Corynebacterium crenatum to selectively produce acetoin or 2,3-butanediol by one step bioconversion method (2019), Microb. Cell Fact., 18, 128 .
[Zhang 2017] Zhang, J.; Zhao, X.; Zhang, J.; Zhao, C.; Liu, J.; Tian, Y.; Yang, L. Effect of deletion of 2,3-butanediol dehydrogenase gene (bdhA) on acetoin production of Bacillus subtilis (2017), Prep. Biochem. Biotechnol., 47, 761-767 .
[Muschallik 2020] Muschallik, L.; Molinnus, D.; Jablonski, M.; Kipp, C.; Bongaerts, J.; Pohl, M.; Wagner, T.; Schoening, M.; Selmer, T.; Siegert, P. Synthesis of alpha-hydroxy ketones and vicinal (R,R)-diols by Bacillus clausii DSM 8716T butanediol dehydrogenase (2020), RSC Adv., 10, 12206-12216 .